Pathway figure: An illustration of the coupling between the circadian neurons and PTTH-secreting neurons that control photoperiodism in A
Paper: Structures and functions of insect arylalkylamine N-acetyltransferase (iaaNAT); a key enzyme for physiological and behavioral switch in arthropods. Susumu Hiragaki, et al. Front Physiol. 2015;6:113. PMC4394704, F4

Caption: An illustration of the coupling between the circadian neurons and PTTH-secreting neurons that control photoperiodism in A. pernyi. The site of coupling is at aaNAT transcription. aaNAT gene, a clock controlled gene, has several E-box enhancer elements where Cyc/Clk heterodimer binds to stimulate nat transcription. Up-regulation of this process leads to NAT translation that changes a balance between 5HT and MEL in favor of the latter. MEL stimulates PTTH synthesis/secretion in A. pernyi as Richter et al. () and Huybrechts et al. () demonstrated in P. americana (PTTH) and Locusta migratoria (AKH-related peptide precursor peptides, neuroparsins), respectively. All instrumentation for MEL synthesis is co-localized in circadian neurons in the dorsolateral protocerebrum. They juxtapose the PTTH neurons that have both MT (Mohamed et al., ) and two 5HTRs (Wang et al., ). The MEL receptor seems to be the type two-like because anti-hMT2 antibody reacted to these neurons and luzindol was effective to block MEL action. Since the same cells were reactive to anti-Rab8, PKC and PTTH antisera in P. americana (Hiragaki et al., ), the most likely process of stimulation by MEL binding is coupling to the Gq/PLC/Ca2+pathway as in mouse photoreceptor cells (Baba et al., ) then PKC phosphorylates Rab8 required for exocytotic release of PTTH.
